# IgA2 - Ig lambda 7 immunoglobulin complex, constant regions
Organism: Homo sapiens
Complex Portal accession: CPX-6967
Also called: IgA antibody complex
Assembly: Heterotetramer

Membrane-bound or secreted glycoprotein produced by B lymphocytes. In the recognition phase of humoral immunity, the membrane-bound immunoglobulins serve as receptors which, upon binding of a specific antigen, trigger the clonal expansion and differentiation of B lymphocytes into immunoglobulin-secreting plasma cells. Secreted immunoglobulins (also known as antibodies) mediate the effector phase of humoral immunity, which results in the elimination of bound antigens. IgA is the major immunoglobulin class in body secretions such as saliva and breast milk and protects mucosal surfaces from toxins, virus and bacteria by direct neutralization or by prevention of binding to the mucosal surface. Predominantly a monomer in serum, secretory IgA, is a dimer (sometimes trimer and tetramer) associated with a J-chain (P01591) and another polypeptide chain, the secretory component polymeric Ig receptor, PIGR (P01833-PRO_0000014901).

Properties: Immunoglobulins consist of two heavy (H) and two light (L) chain subunits. All subunits both contain extracellular constant and variable domains; the variable domains are omitted from this entry as they are unique to each B cell. The antigen binding site is formed by three regions of sequence variability (the complementarity determining regions, or CDRs) of one heavy chain pairing with the three CDRs of its associated light chain. The variable domains are assembled by a process called V-(D)-J rearrangement and can then be subjected to somatic hypermutations which, after exposure to antigen and selection, allow affinity maturation for a particular antigen. Thus, each immunoglobulin has two antigen binding sites with remarkable affinity for a specific antigen. The CH3 domains of IgA have short tailpieces to which the J-chain binds via disulfide bonds whilst the secretory component is disulfide bonded to one of the CH2 domains of the dimer.

Gene Ontology: plasma membrane (GO:0005886); adaptive immune response (GO:0002250); antigen binding (GO:0003823); immunoglobulin receptor binding (GO:0034987); B cell receptor signaling pathway (GO:0050853); extracellular space (GO:0005615); IgA immunoglobulin complex (GO:0071745)

Components:
- IGLC7 (Immunoglobulin lambda constant 7, UniProt A0M8Q6), 2 copies
- IGHA2 (Immunoglobulin heavy constant alpha 2, UniProt P01877), 2 copies

Reactome: R-HSA-1479277
Evidence: biological system reconstruction evidence based on inference from background scientific knowledge used in manual assertion (ECO:0005547)
References: PMID 20176268